Pathway figure: Research and therapeutics—traditional and emerging therapies in systemic lupus erythematosus
Paper: Research and therapeutics—traditional and emerging therapies in systemic lupus erythematosus. Laurie S. Davis, et al. Rheumatology (Oxford). 2017 Apr;56(Suppl 1):i100-i113. PMC5850311, F ig . 1
Candidate Homo sapiens genes, from OCR of the figure and alias matching: CD80, CD86, CD22, CD28, CD40

Caption: Biologic therapies and their targets in the immune systemShown are some of the common cytokines, pathways and functions of the immune system (in blue) known to be dysregulated in SLE and targeted by biologic therapies (in red). Plasmacytoid dendritic cells release type I IFNs, such as IFNα, in response to Toll-like receptor (TLR)9 stimulation induced by immune complexes. In SLE, immune complexes may be formed by autoantibodies, such as anti-DNA antibodies complexed to self-DNA. IFN-primed neutrophils release DNA in the form of neutrophil extracellular traps (NETs; []) or oxidized mitochondrial DNA after activation by anti-Sm or anti-RNP autoantibodies, which trigger the Fcγ receptor, TLR7 and reactive oxygen species pathways []. Studies suggest that SLE disease activity is associated with type I IFN activity, which is elevated in the periphery of most SLE patients. Sifalimumab, a human anti-IFNα mAb, and rontalizumab, a humanized IgG1 anti-IFNα mAb, have been developed to target this pathway. BAFF (CD257, BLyS, TNFSF13B) is a key B cell maturation and survival factor that is produced predominantly by myeloid lineage cells. BAFF has been assessed as a therapeutic target, diagnostic marker and prognostic indicator for SLE. Therapeutic agents include a unique peptibody, blisibimod, which has four domains that bind to BAFF fused to a human IgG1 Fc domain, and belimumab, a humanized IgG1 mAb, which has achieved US Food and Drug Administration approval for the treatment of SLE. Both agents block BAFF from binding to its receptors. Other B cell-targeted therapies are directed at CD19, CD20 and CD22 cell surface proteins. Rituximab is a humanized anti-CD20 mAb used for B cell depletion therapy and might be most effective in combination with anti-CD257 (BAFF) therapies. MEDI-551 is a humanized IgG1 mAb to CD19. MEDI-551 is predicted to be a more effective B cell depletion therapy than rituximab because CD19 is expressed by plasmablasts and long-lived plasma cells, unlike CD20, and might spare B regulatory cells. Epratuzumab, a humanized IgG1 mAb, enhances the inhibitory function of CD22 on B cells. Epratuzumab, acting through CD22 (Siglec-2), reduced B cell activity as determined by a number of parameters, including decreased expression of cell surface proteins, such as adhesion molecules, reduced cytokine production (e.g. IL-6 and TNF) and diminished migration and cell growth. Abatacept is composed of a human cytotoxic T-lymphocyte-associated antigen-4 (CTLA4) protein joined to a human IgG1 Fc domain. Abatacept out-competes the CD28 receptor for binding to CD80 and CD86 ligands expressed by antigen-presenting myeloid cells, including B cells. CD28 is a key costimulatory molecule that delivers the ‘second signal’ required for antigen-induced T cell activation. Abatacept treatment can result in diminished T cell responses and T-dependent B cell antibody production. CD154 (CD40 ligand) is expressed on activated T cells and binds to the CD40 receptor on antigen-presenting cells. The CD154–CD40 interaction is important for T cell responses and T-dependent B cell responses. Thus, treatment with anti-CD154 can result in diminished T cell and humoral responses in an antigen-specific manner. IL-6 can be produced by a variety of cells and promotes inflammation and immune responses. Sirukumab, a human anti-IL-6 mAb, binds with high specificity and affinity to IL-6. Sirukumab prevents IL-6 from binding to the soluble and transmembrane forms of the IL-6 receptor, thus inhibiting IL-6-driven inflammation and immune responses. Tocilizumab, a humanized anti-IL-6 receptor mAb, likewise dampens IL-6-dependent responses, and it has been approved for the treatment of RA. Eculizumab is an anti-C5 mAb under study for SLE. Eculizumab may be beneficial for lupus nephritis in cases resistant to other therapies with evidence of C5 activation. This figure was adapted from Petri, M: Treat to Target(s)—the Lupus 12-Step Programme. A CME Programme for Rheumatologists 2015.
